IFITM2 (Homo sapiens): relations recorded in Comparative Toxicogenomics Database
Gene-to-gene relations here were derived automatically, often by joining two papers through a shared chemical. They need not mean that one gene acts on the other.

IFITM2 has its expression controlled by INS [PMID 28628672]; PPARA [PMID 19710929]; TGFB1 [PMID 30165855].
IFITM2 is affected by 17beta-estradiol [PMID 30165855]; 2,3,7,8-tetrachlorodibenzodioxine [PMID 22574217, 34747641]; 3-isobutyl-1-methyl-7H-xanthine [PMID 28628672]; 4,4'-sulfonyldiphenol [PMID 28628672]; 5-aza-2'-deoxycytidine [PMID 23300844]; Lactic Acid [PMID 30851411]; N-nitrosodimethylamine [PMID 17547211]; Selenium [PMID 19244175]; Vitamin E [PMID 19244175]; acrolein [PMID 32699268]; aflatoxin B1 [PMID 20106945]; all-trans-retinoic acid [PMID 33167477]; alpha-pinene [PMID 32699268]; atrazine [PMID 22378314]; azoxystrobin [PMID 33512557]; benzene [PMID 20036648]; benzo[a]pyrene [PMID 22228805, 22316170]; beta-naphthoflavone [PMID 32858204]; bisphenol A [PMID 28628672]; bisphenol F [PMID 28628672]; cadmium atom [PMID 17547211]; cadmium dichloride [PMID 17547211]; caffeine [PMID 35688186]; chloropicrin [PMID 26352163]; cisplatin [PMID 23300844].
IFITM2 is affected by cobalt dichloride [PMID 19376846, 24386269]; copper(II) sulfate [PMID 19549813]; cyclosporin A [PMID 20106945, 27989131]; deguelin [PMID 33512557]; dexamethasone [PMID 28628672]; diuron [PMID 35967413]; hydralazine [PMID 17183730]; indometacin [PMID 28628672]; ivermectin [PMID 32959892]; mancozeb [PMID 33396126]; methotrexate [PMID 24449571]; methyl methanesulfonate [PMID 23649840]; methylarsonous acid [PMID 18448484]; nickel atom [PMID 24768652, 25583101]; ozone [PMID 23033980, 32699268]; paracetamol [PMID 22230336, 29067470, 33387578]; perfluorononanoic acid [PMID 32588087]; phenobarbital [PMID 19159669]; pirinixic acid [PMID 19710929]; rotenone [PMID 33512557]; silicon dioxide [PMID 25895662]; sodium arsenite [PMID 12377979, 18448484, 34032870]; sulforaphane [PMID 31838189]; sunitinib [PMID 31533062]; temozolomide [PMID 31758290].
IFITM2 is affected by tert-butyl hydroperoxide [PMID 15336504]; tetrathiomolybdate(2-) [PMID 37290678]; thifluzamide [PMID 33512557]; valproic acid [PMID 17183730, 23179753, 27188386, 29154799]; volatile organic compound [PMID 32699268].